LY 379268
organism not stated, Comparative Toxicogenomics Database, MeSH C118218

Interactions in context:
- LY 379268 binds to and results in increased activity of GRM2 protein (PMID 15152032, 16893525)
- LY 379268 binds to and results in increased activity of GRM3 protein (PMID 15152032, 16893525)
